Category: Neoplastic Cell Transformation
Organism: Homo sapiens
Source: DisGeNet, disease

Members (97):
- ACTG1, AKR1C1, AKR1C2, AKR1C3, ALK, APC, BCL2, BRCA1, CAT, CCL18, CCND1, CD34, CDH1, CDKL2, CLDN1, CTBP2, CTNND2, CXCL8, CXCR4, CYP2A13, EBF1, EDN1, EGF, EIF3I, ENO2, EPAS1, ERRFI1, ESR1, FN1, FOS, GIT1, HMGN1, HRAS, IGBP1, IGF1R, IL6, IL7R, IRS1, JUN, KCNH2, KRAS, KRT14, KRT15, KRT19, KRT5, LGALS3, LIN28A, LIN28B, LOXL2, MAPK8
- MDM2, MITF, MMP14, MMP9, MUC1, MYC, MYCN, MYD88, NCF1, NFKB1, NOS2, NOTCH1, NRG1, NSD2, OCLN, PARG, PDCD4, PGBD5, PHGDH, PHLPP1, PIM1, POR, PTEN, PTK2, PXN, RAC1, RELA, SATB2, SLC16A1, SLC2A1, SLC40A1, SNAI1, SOD1, SOD2, SP1, STAT3, TFRC, TGFB1, TLX1, TNFAIP3, TP53, TP63, TSC22D1, VIM, WNT5A, ZEB1, ZEB2